T0901317
organism not stated, Comparative Toxicogenomics Database, MeSH C423915

T0901317 results in increased activity of protein:
- NR1H3 (PMID 32853627)

Interactions in context:
- T0901317 binds to and results in increased activity of NR1H3 protein (PMID 17088262, 19509184, 21646728)
